CBX2: innate immunity interactions
Curated in InnateDB. Organism: Homo sapiens.

- BMI1 physically associates with CBX2 (physical association). coimmunoprecipitation, epithelial cell, prostate gland, PMID 24457600
- RNF2 (RING1B) physically associates with CBX2 (physical association). anti bait coimmunoprecipitation, epithelial cell, prostate gland, PMID 24457600